dll4 (ZFIN:ZDB-GENE-041014-73)
GO-CAM causal activity model. Organism: Danio rerio.

Annotated activities:
- dll4 acts causally upstream of or within ventral spinal cord interneuron differentiation [mutant phenotype: PMID 24768892]
- dll4 acts causally upstream of or within negative regulation of blood vessel endothelial cell migration [mutant phenotype: PMID 17251261]
- dll4 acts causally upstream of or within sprouting angiogenesis [mutant phenotype: PMID 17259972]
- dll4 acts causally upstream of or within pelvic fin development [mutant phenotype: PMID 28835471]
- dll4 acts causally upstream of or within regulation of vascular endothelial growth factor receptor signaling pathway [mutant phenotype: PMID 19906867]
- dll4 acts causally upstream of or within artery development [mutant phenotype: PMID 24598161]
- dll4 acts causally upstream of or within branching involved in lymph vessel morphogenesis [mutant phenotype: PMID 20466977]
- dll4 acts causally upstream of or within regulation of sprouting angiogenesis [genetic interaction: PMID 28254818]
- dll4 acts causally upstream of or within branching involved in blood vessel morphogenesis [genetic interaction: PMID 23462469]
- dll4 acts causally upstream of or within angiogenesis [mutant phenotype: PMID 23086751]
- dll4 acts causally upstream of or within blood vessel endothelial cell proliferation involved in sprouting angiogenesis [genetic interaction: PMID 23817492]
- dll4 acts causally upstream of or within lymphangiogenesis [genetic interaction: PMID 24069224]
- dll4 acts causally upstream of or within venous endothelial cell migration involved in lymph vessel development [mutant phenotype: PMID 20466977]
- dll4 acts causally upstream of or within blood vessel endothelial cell migration [mutant phenotype: PMID 23462469]
- dll4 acts causally upstream of or within dorsal aorta development [genetic interaction: PMID 24598161]
- dll4 acts causally upstream of or within regulation of angiogenesis [genetic interaction: PMID 19906867]
- dll4 acts causally upstream of or within venous blood vessel development [mutant phenotype: PMID 22207734]